Mir471 (MGI:MGI:3619419)
Organism: Mus musculus
Type: Gene Ontology causal activity model

Annotated activities:
- Mir471 acts causally upstream of or within female sex differentiation [expression pattern: PMID 23946534]